RGP1: pathway-derived functional interactions
Reactome functional interaction network. Organism: Homo sapiens.

- RGP1 acts on [catalysis, same complex, shared input] RAB6A.
- RGP1 acts on [catalysis] CHM, CHML, GDI1, GDI2.
- RGP1 is acted on by [activation] RAB43.
- RGP1 is functionally linked, without direction, to [same complex, shared input] ARFRP1, ARL1, COG1, COG2, COG3, COG4, COG5, COG6, COG7, COG8, GCC1, GCC2, GOLGA1, GOLGA4, RAB33B, STX16, STX6, SYS1, TMF1, VAMP4, VPS51, VPS52, VPS53, VPS54, VTI1A.
- RGP1 is functionally linked, without direction, to [same complex] RIC1.